Organism: guinea pig
Source: PhosphoSitePlus kinase-substrate dataset
Notation: residue and position, then seven residues on each side, with modifiable residues in lower case

Substrates (1):
- CACNA1C: T1603 RTALRIKtEGNLEQA in Ca_chan_IQ (in vitro, human kinase)

Kinase: CAMK2A
